SB 649915
Type: synthetic organic

Targets:
5-HT1A receptor [HTR1A] (antagonist; pKi 8.6; human; PMID 15887956)
5-HT1B receptor [HTR1B] (antagonist; pKi 8.0; human; PMID 15887956)
5-HT1D receptor [HTR1D] (antagonist; pKi 8.8; human; PMID 15887956)